Organism: Homo sapiens

Steps in order:

(1) piRNA locus is transcribed
Equation: piRNA locus (DNA) → primary piRNA transcript
Compartment: nucleoplasm
Catalyst: RNA Polymerase II holoenzyme complex (generic), DNA-directed RNA polymerase activity (EC 2.7.7.6)
Positive regulators: MYBL1
As inferred from experiments with mouse homologs, primary piRNA transcripts originate from multiple copy transposable elements and unique copy non-coding RNAs and mRNAs. As male germ cells progress from fetus to adult, the composition of piRNAs shifts from transposons to unique copy sequences (reviewed in Bortvin 2013). Computational analyses have identified 161 to 242 piRNA clusters and many other smaller piRNA hotspots in the mouse genome (Aravin et al. 2008, Rosenkranz and Zischler 2012, Jung et al. 2014). About 18% of pre-pachytene piRNAs in mouse originate from mRNAs encoding proteins (Aravin et al. 2008). Likewise 235 to 368 piRNA clusters were identified in the human genome (Rosenkranz and Zischler 2012, Gould et al. 2012, Yang et al. 2013, Jung et al. 2014).
As inferred from the mouse homolog, the MYBL1 (A-MYB) transcription factor drives transcription of both piRNA precursors and mRNAs encoding PIWI family proteins.
Where:
  RNA Polymerase II holoenzyme complex (generic) = complex of POLR2J, POLR2G, POLR2H, POLR2E, POLR2L, POLR2B, POLR2K, POLR2I, POLR2D, POLR2A, POLR2C, POLR2F
References, PMID: 22233380, 23826142, 24656595, 23056369, 18922463
Leads to: step 2

(2) Transport of pre-piRNA to cytosol
Equation: primary piRNA transcript [nucleoplasm] → primary piRNA transcript [cytosol]
Primary (unprocessed) transcripts of piRNAs are transported from the nucleus to the cytosol by an unknown mechanism. Studies with Drosophila indicate that Uap56, Nxt1, Nxf2, Nup154, and Nup43 may be involved in exporting piRNA precursors from the nucleus (Zhang et al. 2012, Muerdter et al. 2013, Handler et al. 2013).
References, PMID: 23665228, 23141543, 23665231
Leads to: step 3

(3) PLD6 dimer cleaves primary piRNA transcript to pre-piRNA
Equation: primary piRNA transcript → pre-piRNA
Compartment: cytosol
Catalyst: PLD6 dimer [mitochondrial outer membrane], RNA endonuclease activity
As inferred from homologs in Drosophila and mouse, PLD6 (MitoPLD) located on the cytoplasmic face of the mitochondrial outer membrane makes the first endonucleolytic cleavage of primary piRNA transcripts. The cleavage yields a 5' phosphate and a 3' hydroxyl. Cleavage is believed to precede loading into PIWIL1 (HIWI, MIWI) or PIWIL2 (HILI, MILI). Most mature piRNAs have uracil at the 5' end. This appears to be due to selective binding by PIWI proteins rather than selective cleavage (reviewed in Bortvin 2013).
Where:
  PLD6 dimer = complex of 2 PLD6
References, PMID: 23980886
Leads to: step 4, step 14

(4) Complexed PIWIL2 binds pre-piRNA
Equation: 6xMeR-PIWIL2:TDRD1:TDRD12:DDX4:ASZ:MOV10L1 + pre-piRNA → 6xMeR-PIWIL2:pre-piRNA:TDRD1:TDRD12:DDX4:ASZ:MOV10L1
Compartment: cytosol
After cleavage by PLD6 at the 5' end, the pre-piRNA is bound by PIWIL2 (HILI, homolog of MILI in mouse), likely in a complex with TDRD1, TDRD12, DDX4 (MVH), ASZ (GASZ), and MOV10L, all of which are required for wild-type levels of piRNA biogenesis. Binding by PIWIL2 is believed to be selective for pre-piRNAs that have uracil residues at their 5' ends.
Where:
  6xMeR-PIWIL2:TDRD1:TDRD12:DDX4:ASZ:MOV10L1 = complex of TDRD12, MOV10L1, DDX4, ASZ1, 6xMeR-PIWIL2, TDRD1
  6xMeR-PIWIL2: with symmetric dimethyl-L-arginine at 76, omega-N-methyl-L-arginine at 97, symmetric dimethyl-L-arginine at 102, symmetric dimethyl-L-arginine at 165, symmetric dimethyl-L-arginine at 551, symmetric dimethyl-L-arginine at 47
  6xMeR-PIWIL2:pre-piRNA:TDRD1:TDRD12:DDX4:ASZ:MOV10L1 = complex of TDRD12, MOV10L1, DDX4, ASZ1, TDRD1, PIWIL2:pre-piRNA
  PIWIL2:pre-piRNA = complex of pre-piRNA, 6xMeR-PIWIL2
Leads to: step 5

(5) Unknown nuclease cleaves pre-piRNA in ASZ1:DDX4:MOV10L1:6xMeR-PIWIL2:pre-piRNA:TDRD1:TDRD12
Equation: 6xMeR-PIWIL2:pre-piRNA:TDRD1:TDRD12:DDX4:ASZ:MOV10L1 → 6xMeR-PIWIL2:piRNA:TDRD1:TDRD12:DDX4:ASZ:MOV10L1
Compartment: cytosol
As inferred from mouse homologs, after binding PIWIL2 (HILI in human, MILI in mouse) the 3' end of the pre-piRNA is trimmed by an unknown nuclease. The final size of the piRNA appears to be determined by the particular PIWI protein with which it is associated. MOV10L1, which has a helicase domain, associates with PIWIL2 and is required for loading PIWIL2 with piRNA. PIWIL2, TDRD1, MVH, and ASZ are located in the intermitochondrial cement, the chromatoid body, and the pi-body, a type of nuage (reviewed in Pillai and Chuma 2012). (Nuage is electron-dense perinuclear material also known as germinal granules.)
Where:
  6xMeR-PIWIL2:piRNA:TDRD1:TDRD12:DDX4:ASZ:MOV10L1 = complex of TDRD12, HILI:piRNA, MOV10L1, DDX4, ASZ1, TDRD1
  HILI:piRNA = complex of piRNA, 6xMeR-PIWIL2
Leads to: step 6

(6) HENMT1 methylates 2' hydroxyl at 3' end of piRNA in 6xMeR-PIWIL2:piRNA:TDRD1:TDRD12:DDX4:ASZ:MOV10L1
Equation: 6xMeR-PIWIL2:piRNA:TDRD1:TDRD12:DDX4:ASZ:MOV10L1 + SAM → 6xMeR-PIWIL2:2'-O-methyl-piRNA:TDRD1:TDRD12:DDX4:ASZ:MOV10L1 + SAH
Compartment: cytosol
Catalyst: HENMT1, O-methyltransferase activity (EC 2.1.1)
As inferred from mouse homologs, HENMT1 transfers a methyl group from S-adenosylmethionine to the 2' hydroxyl group at the 3' end of piRNA bound to the PIWIL2 complex in the cytosol.
Where:
  SAM = S-adenosyl-L-methionine zwitterion
  6xMeR-PIWIL2:2'-O-methyl-piRNA:TDRD1:TDRD12:DDX4:ASZ:MOV10L1 = complex of HILI:2'-O-methyl-piRNA, TDRD12, MOV10L1, DDX4, ASZ1, TDRD1
  HILI:2'-O-methyl-piRNA = complex of 2'-O-methyl-piRNA, 6xMeR-PIWIL2
  SAH = S-adenosyl-L-homocysteine zwitterion
Leads to: step 7

(7) Complexed PIWIL2:2'-O-methyl-piRNA cleaves transposon RNA
Equation: 6xMeR-PIWIL2:2'-O-methyl-piRNA:TDRD1:TDRD12:DDX4:ASZ:MOV10L1 + Transposon RNA → 6xMeR-PIWIL2:2'-O-methyl-piRNA:cleaved transposon RNA:TDRD1:TDRD12:DDX4:ASZ:MOV10L1
Compartment: cytosol
Catalyst: 6xMeR-PIWIL2:2'-O-methyl-piRNA:TDRD1:TDRD12:DDX4:ASZ:MOV10L1, RNA endonuclease activity (active unit: 6xMeR-PIWIL2)
As inferred from homologs in mouse, PIWIL2 (HILI in human, homolog of MILI in mouse) bound to a piRNA cleaves target RNAs complementary to the piRNA. The cleaved RNA can either be transferred to another PIWIL2 as part of the "ping pong cycle" that generates secondary piRNAs or the cleaved RNA can be transferred to PIWIL4, which then transits to the nucleus to transcriptionally silence loci complementary to the piRNA.
Where:
  6xMeR-PIWIL2:2'-O-methyl-piRNA:cleaved transposon RNA:TDRD1:TDRD12:DDX4:ASZ:MOV10L1 = complex of 6xMeR-PIWIL2:2'-O-methyl-piRNA:TDRD1:TDRD12:DDX4:ASZ:MOV10L1, Cleaved transposon RNA
Leads to: step 10, step 8

(8) Complexed PIWIL4 binds cleaved transposon RNA
Equation: MeR-PIWIL4:TDRD9:MAEL:TDRKH + 6xMeR-PIWIL2:2'-O-methyl-piRNA:cleaved transposon RNA:TDRD1:TDRD12:DDX4:ASZ:MOV10L1 → 6xMeR-PIWIL2:2'-O-methyl-piRNA:TDRD1:TDRD12:DDX4:ASZ:MOV10L1 + MeR-PIWIL4:cleaved transposon RNA:TDRD9:MAEL:TDRKH
Compartment: cytosol
Positive regulators: FKBP6:HSP90AA1
RNA cleaved by PIWIL2:piRNA is transferred to PIWIL4 (HIWI2 in human, MIWI2 in mouse). The reaction requires MAEL and is enhanced by the chaperone activity of FKBP6:HSP90. PIWIL4, TDRD9, and MAEL are located in piP bodies, a type of nuage (electron-dense perinuclear material). PIWIL4 and PIWIL2 are in separate nuages.
Where:
  MeR-PIWIL4:TDRD9:MAEL:TDRKH = complex of TDRKH, MAEL, MeR-PIWIL4, TDRD9
  MeR-PIWIL4: with symmetric dimethyl-L-arginine
  MeR-PIWIL4:cleaved transposon RNA:TDRD9:MAEL:TDRKH = complex of MeR-PIWIL4:cleaved transposon RNA, TDRKH, MAEL, TDRD9
  MeR-PIWIL4:cleaved transposon RNA = complex of Cleaved transposon RNA, MeR-PIWIL4
  FKBP6:HSP90AA1 = complex of FKBP6, HSP90AA1(2-732)
Leads to: step 9

(9) Unknown nuclease cleaves cleaved transposon RNA bound in MeR-PIWIL4:cleaved transposon RNA:TDRD9:MAEL:TDRKH
Equation: MeR-PIWIL4:cleaved transposon RNA:TDRD9:MAEL:TDRKH → MeR-PIWIL4:piRNA:TDRD9:MAEL:TDRKH
Compartment: cytosol
After the cleaved RNA binds PIWIL4 the 3' end is trimmed by an unknown nuclease to generate a mature piRNA.
Where:
  MeR-PIWIL4:piRNA:TDRD9:MAEL:TDRKH = complex of MeR-PIWIL4:piRNA, TDRKH, MAEL, TDRD9
  MeR-PIWIL4:piRNA = complex of piRNA, MeR-PIWIL4
Leads to: step 6, step 12

(10) Complexed PIWIL2 binds cleaved transposon RNA
Equation: 6xMeR-PIWIL2:TDRD1:TDRD12:DDX4:ASZ:MOV10L1 + 6xMeR-PIWIL2:2'-O-methyl-piRNA:cleaved transposon RNA:TDRD1:TDRD12:DDX4:ASZ:MOV10L1 → 6xMeR-PIWIL2:2'-O-methyl-piRNA:TDRD1:TDRD12:DDX4:ASZ:MOV10L1 + 6xMeR-PIWIL2:cleaved transposon RNA:TDRD1:TDRD12:DDX4:ASZ:MOV10L1
Compartment: cytosol
RNA cleaved by PIWIL2 (HILI in human, homolog of MILI in mouse) can be transferred to another molecule of PIWIL2. This is part of the "ping pong cycle" that generates further secondary piRNAs from a longer precursor.
Where:
  6xMeR-PIWIL2:cleaved transposon RNA:TDRD1:TDRD12:DDX4:ASZ:MOV10L1 = complex of 6xMeR-PIWIL2:cleaved transposon RNA, TDRD12, MOV10L1, DDX4, ASZ1, TDRD1
  6xMeR-PIWIL2:cleaved transposon RNA = complex of Cleaved transposon RNA, 6xMeR-PIWIL2
Leads to: step 11

(11) Unknown nuclease cleaves cleaved transposon RNA in 6xMeR-PIWIL2:cleaved transposon RNA:TDRD1:TDRD12:DDX4:ASZ:MOV10L1
Equation: 6xMeR-PIWIL2:cleaved transposon RNA:TDRD1:TDRD12:DDX4:ASZ:MOV10L1 → 6xMeR-PIWIL2:piRNA:TDRD1:TDRD12:DDX4:ASZ:MOV10L1
Compartment: cytosol
After the cleaved RNA binds PIWIL2 (HILI in human, homolog of Mili in mouse) the 3' end is trimmed by an unknown nuclease to generate a mature piRNA. The resulting PIWIL2:piRNA complex can then participate in further amplification by the "ping-pong" cycle.

(12) HENMT1 methylates 2' hydroxyl at 3' end of piRNA in MeR-PIWIL4:piRNA:TDRD9:MAEL:TDRKH
Equation: MeR-PIWIL4:piRNA:TDRD9:MAEL:TDRKH + SAM → MAEL:MeR-PIWIL4:2'-O-methy-piRNA:TDRD9:TDRKH + SAH
Compartment: cytosol
Catalyst: HENMT1, O-methyltransferase activity (EC 2.1.1)
As inferred from mouse homologs, HENMT1 transfers a methyl group from S-adenosylmethionine to the 2' hydroxyl group at the 3' end of a piRNA bound by PIWIL4.
Where:
  MAEL:MeR-PIWIL4:2'-O-methy-piRNA:TDRD9:TDRKH = complex of TDRKH, PIWIL4:2'-O-methyl-piRNA, MAEL, TDRD9
  PIWIL4:2'-O-methyl-piRNA = complex of 2'-O-methyl-piRNA, MeR-PIWIL4
Leads to: step 13

(13) PIWIL4:piRNA translocates from cytosol to nucleus
Equation: MAEL:MeR-PIWIL4:2'-O-methy-piRNA:TDRD9:TDRKH [cytosol] → TDRKH [cytosol] + MAEL [nucleoplasm] + PIWIL4:2'-O-methyl-piRNA [nucleoplasm] + TDRD9 [nucleoplasm]
As inferred from homologs in mouse, PIWIL4 is loaded with piRNA in the cytosol and then translocates to the nucleus where it directs transcriptional silencing of cognate loci by an unknown mechanism. Most cellular PIWIL4 is translocated to the nucleus at E16.5 of mouse development and proper localization depends on PIWIL2 and TDRD1. TDRD9 and MAEL interact with PIWIL4, are observed in the nucleus, and may play a role in the translocation of PIWIL4. Knockout of TDRD9, however, does not affect nuclear localization of PIWIL4. Knockout of MAEL delays but does not prevent localization of PIWI4L to the nucleus. TDRKH is required for translocation of PIWIL4, however TDRKH is only observed in the cytosol.
Leads on, in another pathway, to: PIWIL4:piRNA binds nascent LINE1 pre-RNA and recruits SPOCD1, C19ORF84, DNMT3A, DNMT3L, the NURD complex, and the BAF complex

(14) Complexed PIWIL1 binds pre-piRNA
Equation: pre-piRNA + 4xMeR-PIWIL1:TDRD6:TDRKH → PIWIL1:pre-piRNA:TDRD6:TDRKH
Compartment: cytosol
After cleavage by PLD6 at the 5' end, the pre-piRNA is bound by PIWIL1 (HIWI, homolog of MIWI in mouse), likely in a complex with other proteins such as TDRD6 and TDRKH, which interact with methylated arginine residues on PIWIL1 and are required for piRNA biogenesis. Binding by PIWIL1 is believed to be selective for pre-piRNAs that have uracil residues at their 5' ends.
Where:
  4xMeR-PIWIL1:TDRD6:TDRKH = complex of TDRKH, TDRD6, 4xMeR-PIWIL1
  4xMeR-PIWIL1: with symmetric dimethyl-L-arginine at 14, omega-N-methyl-L-arginine at 49, omega-N-methyl-L-arginine at 53, omega-N-methyl-L-arginine at 370
  PIWIL1:pre-piRNA:TDRD6:TDRKH = complex of TDRKH, PIWIL1:pre-piRNA, TDRD6
  PIWIL1:pre-piRNA = complex of pre-piRNA, 4xMeR-PIWIL1
References, PMID: 21465557
Leads to: step 15

(15) Unknown nuclease cleaves pre-piRNA in 4xMeR-PIWIL1:pre-piRNA:TDRD6:TDRKH
Equation: PIWIL1:pre-piRNA:TDRD6:TDRKH → PIWIL1:piRNA:TDRD6:TDRKH
Compartment: cytosol
As inferred from mouse homologs, after binding PIWIL1 (HIWI in human, Miwi in mouse) the 3' end of the pre-piRNA is trimmed by an unknown nuclease. The final size of the piRNA appears to be determined by the particular PIWI protein with which it is associated. PIWIL1 and TDRD6 are located in the chromatoid body. Both TDRD6 and TDRKH are associated with PIWIL1 in adult testes but only TDRKH is present in embryonic prospermatogonia. TDRKH is required for spermatogenesis and appears to participate in trimming of the 3' end of pre-piRNAs.
Where:
  PIWIL1:piRNA:TDRD6:TDRKH = complex of TDRKH, TDRD6, HIWI:piRNA
  HIWI:piRNA = complex of piRNA, 4xMeR-PIWIL1
Leads to: step 16

(16) HENMT1 methylates 2' hydroxyl at 3' end of piRNA in 4xMeR-PIWIL1:piRNA:TDRD6:TDRKH
Equation: SAM + PIWIL1:piRNA:TDRD6:TDRKH → SAH + 4xMeR-PIWIL1:2'-O-methyl-piRNA:TDRD6:TDRKH
Compartment: cytosol
Catalyst: HENMT1, O-methyltransferase activity (EC 2.1.1)
As inferred from mouse homologs, HENMT1 transfers a methyl group from S-adenosylmethionine to the 2' hydroxyl group of a trimmed piRNA bound by the PIWIL1 complex in the cytosol.
Where:
  4xMeR-PIWIL1:2'-O-methyl-piRNA:TDRD6:TDRKH = complex of TDRKH, HIWI:2'-O-methyl-piRNA, TDRD6
  HIWI:2'-O-methyl-piRNA = complex of 2'-O-methyl-piRNA, 4xMeR-PIWIL1

Genes (29): ASZ1, DDX4, FKBP6, HENMT1, HSP90AA1, MAEL, MOV10L1, MYBL1, PIWIL1, PIWIL2, PIWIL4, PLD6, POLR2A, POLR2B, POLR2C, POLR2D, POLR2E, POLR2F, POLR2G, POLR2H, POLR2I, POLR2J, POLR2K, POLR2L, TDRD1, TDRD12, TDRD6, TDRD9, TDRKH

These steps make up the pathway: PIWI-interacting RNA (piRNA) biogenesis
Reactome R-HSA-5601884; GO: piRNA processing (GO:0034587)

Part of: Gene Silencing by RNA

In germ cells of humans and mice, precursors of PIWI-interacting RNAs (piRNAs) are transcribed from a few hundred sequence clusters, as well as individual transposons, intergenic regions, and genes in the genome. These longer transcripts are processed to yield piRNAs of 26-30 nucleotides independently of DICER, the enzyme responsible for microRNAs (miRNAs) and small interfering RNAs (siRNAs) (reviewed in Girard and Hannon 2008, Siomi et al. 2011, Ishizu et al. 2012, Pillai and Chuma 2012, Bortvin 2013, Chuma and Nakano 2013, Sato and Siomi 2013). The initial step in processing long transcripts to piRNAs is cleavage by PLD6 (MitoPLD), which generates the mature 5' end. The cleavage products of PLD6 are bound by either PIWIL1 (HIWI, MIWI) or PIWIL2 (HILI, MILI) in complexes with several other proteins. The 3' end is trimmed by an unknown exonuclease to generate the mature piRNA. PIWIL1:piRNA complexes appear to be involved in post-transcriptional silencing in the cytosol while PIWIL2:piRNA complexes generate further piRNAs from transposon transcripts and other transcripts in the cytosol. Cleavage products from PIWIL2:piRNA may be loaded into either PIWIL2 or PIWIL4 (HIWI2, MIWI2). Loading into PIWIL2 forms a step in a cytosolic amplification loop called the "ping-pong cycle" which yields further PIWIL2:piRNA complexes from cleaved precursor RNAs. Loading into PIWIL4 yields a complex also containing TDRD9 that translocates to the nucleus and directs DNA methylation of cognate loci, causing transcriptional silencing during spermatogenesis. Transcriptional silencing by piRNAs is necessary to limit transposition of endogenous transposons such as L1 elements in the genome.
References, PMID: 21427766, 23166399, 18282709, 23980886, 22221002, 23829526, 23124062